Pathway figure: Tale of two cytokines: IL-17 and IL-22 in asthma and infection
Paper: A tale of two cytokines: IL-17 and IL-22 in asthma and infection. Michelle L Manni, et al. Expert Rev Respir Med. ;8(1):25-42. PMC4123209, F2
Possible Homo sapiens genes, matched automatically to the figure's text: TRAF5, TRAF2, TRAF6, TYK2, JAK1, EBP, STAT3, IL17RC

Caption: IL-17 and IL-22 bind to transmembrane heterodimeric cell surface receptors to induce cellular signaling pathways. Specifically, IL-17A or IL-17F binds to the IL-17RA and IL-17RC, respectively as homodimers or heterodimers. The binding of IL-17 to its receptor leads to the recruitment of adaptor protein and E3 ligase, Act1. Scaffold proteins TRAF6 and TAK1 interact with Act1 to activate NF-κB expression, which leads to subsequent induction of proinflammatory genes. IL-17 signaling through its receptor also induces ERK, p38, and JNK activation via Act1 binding with TRAF2 and TRAF5. Further, this MAP kinase activation can induce downstream signaling to activate AP-1 and CCAAT/enhancer binding protein (C/EBP). Receptor signaling of IL-22 through its heterodimer receptor of IL-10R2 and IL-22R1 induces phosphorylation of tyrosine kinases Jak1 and Tyk2, which activate the transcription factor STATs. In some cases, MAP kinases (ERK, p38, and JNK) are also activated through a distinct pathway following IL-22R activation. IL-22 binding protein (IL-22BP) acts as a soluble antagonist.
